conserved hypothetical protein (PA4122)

Organism: Pseudomonas aeruginosa PAO1
Location: Cytoplasmic
General function: metabolic process, 4-hydroxyphenylacetate catabolic process
Specific function: 5-oxopent-3-ene-1,2,5-tricarboxylate decarboxylase activity, 5-carboxymethyl-2-hydroxymuconate delta-isomerase activity, catalytic activity